Regulon: NrdR regulon
Species: Burkholderia xenovorans LB400
Database: RegPrecise 3
Biological process: Deoxyribonucleotide biosynthesis
Effector: Deoxyribonucleotides
Regulator family: NrdR
Regulator locus tag: Bxe_A3913
Regulog: NrdR - Burkholderia
Regulator type: Transcription factor
Regulation mode: repressor
Size: 3 genes in 1 operons
Method: comparative genomics reconstruction; positions are relative to the first gene's start codon

Regulated operons:
- nrdA-Bxe_A0522-nrdB. Sites: CCACTATACTTGGTGC at -404 (score 5.7); GCACTACATCTTGTGT at -373 (score 5.2). Genes: nrdA (Bxe_A0521): Ribonucleotide reductase of class Ia (aerobic), alpha subunit (EC 1.17.4.1); Bxe_A0522: hypothetical protein; nrdB (Bxe_A0523): Ribonucleotide reductase of class Ia (aerobic), beta subunit (EC 1.17.4.1).
